Fatty Acid Biosynthesis in Pseudomonas putida
Subsystem of Taffi2014 - Extension of metabolic reconstruction of Pseudomonas putida KT2440 with aerobic pathway of PCBs degradation (BioModels MODEL1407250000), a genome-scale metabolic model of Pseudomonas putida. It holds 58 reactions and 12 genes.

1. acetyl-CoA carboxylase, reversible reaction, EC 6.4.1.2
   Acetyl-CoA + ATP + Bicarbonate <-> ADP + H+ + Malonyl-CoA + Phosphate  (cytoplasm)
   Genes: (PP_0558) and (PP_1996) and (PP_1607) and (PP_0559)

2. Malonyl-CoA-ACP transacylase, EC 2.3.1.39
   acyl carrier protein + Malonyl-CoA <-> CoA + Malonyl-[acyl-carrier protein]  (cytoplasm)
   Genes: PP_1913
   Evidence: PMID 10464226

3. 3-oxoacyl-[acyl-carrier-protein] synthase (n-C10:0), EC 2.3.1.41
   H+ + Malonyl-[acyl-carrier protein] + Octanoyl-ACP (n-C8:0ACP) -> 3-Oxodecanoyl-[acyl-carrier protein] + acyl carrier protein + CO2  (cytoplasm)
   Genes: (PP_1916) or (PP_4175)
   Evidence: PMID 10464226

4. 3-oxoacyl-[acyl-carrier-protein] reductase (n-C10:0), EC 1.1.1.100
   3-Oxodecanoyl-[acyl-carrier protein] + H+ + NADPH <-> (R)-3-Hydroxydecanoyl-[acyl-carrier protein] + NADP+  (cytoplasm)
   Genes: PP_1914
   Evidence: PMID 12480888

5. 3-hydroxyacyl-[acyl-carrier-protein] dehydratase (n-C10:0), EC 4.2.1.60
   (R)-3-Hydroxydecanoyl-[acyl-carrier protein] -> H2O + trans-Dec-2-enoyl-[acyl-carrier protein]  (cytoplasm)
   Genes: (PP_1602) or (PP_4174)
   Evidence: PMID 15371447, 10464226, 12480888

6. enoyl-[acyl-carrier-protein] reductase (NADPH) (n-C10:0), EC 1.3.1.10
   H+ + NADPH + trans-Dec-2-enoyl-[acyl-carrier protein] -> Decanoyl-ACP (n-C10:0ACP) + NADP+  (cytoplasm)
   Evidence: PMID 11007778

7. 3-oxoacyl-[acyl-carrier-protein] synthase (n-C12:0), EC 2.3.1.41
   Decanoyl-ACP (n-C10:0ACP) + H+ + Malonyl-[acyl-carrier protein] -> 3-Oxododecanoyl-[acyl-carrier protein] + acyl carrier protein + CO2  (cytoplasm)
   Genes: (PP_1916) or (PP_4175)
   Evidence: PMID 10464226

8. 3-oxoacyl-[acyl-carrier-protein] reductase (n-C12:0), EC 1.1.1.100
   3-Oxododecanoyl-[acyl-carrier protein] + H+ + NADPH <-> (R)-3-Hydroxydodecanoyl-[acyl-carrier protein] + NADP+  (cytoplasm)
   Genes: PP_1914
   Evidence: PMID 12480888

9. 3-hydroxyacyl-[acyl-carrier-protein] dehydratase (n-C12:0), EC 4.2.1.61
   (R)-3-Hydroxydodecanoyl-[acyl-carrier protein] -> H2O + trans-Dodec-2-enoyl-[acyl-carrier protein]  (cytoplasm)
   Genes: (PP_4174) or (PP_1602)
   Evidence: PMID 15371447, 10464226, 12480888

10. enoyl-[acyl-carrier-protein] reductase (NADPH) (n-C12:0), EC 1.3.1.10
   H+ + NADPH + trans-Dodec-2-enoyl-[acyl-carrier protein] -> Dodecanoyl-ACP (n-C12:0ACP) + NADP+  (cytoplasm)
   Evidence: PMID 11007778

11. 3-oxoacyl-[acyl-carrier-protein] synthase (n-C14:0), EC 2.3.1.41
   Dodecanoyl-ACP (n-C12:0ACP) + H+ + Malonyl-[acyl-carrier protein] -> 3-Oxotetradecanoyl-[acyl-carrier protein] + acyl carrier protein + CO2  (cytoplasm)
   Genes: (PP_1916) or (PP_4175)
   Evidence: PMID 10464226

12. 3-oxoacyl-[acyl-carrier-protein] reductase (n-C14:0), EC 1.1.1.100
   3-Oxotetradecanoyl-[acyl-carrier protein] + H+ + NADPH <-> (R)-3-Hydroxytetradecanoyl-[acyl-carrier protein] + NADP+  (cytoplasm)
   Genes: PP_1914
   Evidence: PMID 12480888

13. 3-hydroxyacyl-[acyl-carrier-protein] dehydratase (n-C14:0), EC 4.2.1.61
   (R)-3-Hydroxytetradecanoyl-[acyl-carrier protein] -> H2O + trans-Tetradec-2-enoyl-[acyl-carrier protein]  (cytoplasm)
   Genes: (PP_1602) or (PP_4174)
   Evidence: PMID 15371447, 10464226, 12480888

14. enoyl-[acyl-carrier-protein] reductase (NADPH) (n-C14:0), EC 1.3.1.10
   H+ + NADPH + trans-Tetradec-2-enoyl-[acyl-carrier protein] -> Myristoyl-ACP (n-C14:0ACP) + NADP+  (cytoplasm)
   Evidence: PMID 11007778

15. 3-oxoacyl-[acyl-carrier-protein] synthase (n-C16:0), EC 2.3.1.41
   H+ + Malonyl-[acyl-carrier protein] + Myristoyl-ACP (n-C14:0ACP) -> 3-Oxohexadecanoyl-[acyl-carrier protein] + acyl carrier protein + CO2  (cytoplasm)
   Genes: (PP_1916) or (PP_4175)
   Evidence: PMID 10464226

16. 3-oxoacyl-[acyl-carrier-protein] reductase (n-C16:0), EC 1.1.1.100
   3-Oxohexadecanoyl-[acyl-carrier protein] + H+ + NADPH <-> R-3-hydroxypalmitoyl-[acyl-carrier protein] + NADP+  (cytoplasm)
   Genes: PP_1914
   Evidence: PMID 12480888

17. 3-hydroxyacyl-[acyl-carrier-protein] dehydratase (n-C16:0), EC 4.2.1.61
   R-3-hydroxypalmitoyl-[acyl-carrier protein] -> H2O + trans-Hexadec-2-enoyl-[acyl-carrier protein]  (cytoplasm)
   Genes: (PP_1602) or (PP_4174)
   Evidence: PMID 15371447, 10464226, 12480888

18. enoyl-[acyl-carrier-protein] reductase (NADPH) (n-C16:0), EC 1.3.1.10
   H+ + NADPH + trans-Hexadec-2-enoyl-[acyl-carrier protein] -> NADP+ + Palmitoyl-ACP (n-C16:0ACP)  (cytoplasm)
   Evidence: PMID 11007778

19. 3-oxoacyl-[acyl-carrier-protein] synthase (n-C18:0), EC 2.3.1.41
   H+ + Malonyl-[acyl-carrier protein] + Palmitoyl-ACP (n-C16:0ACP) -> 3-Oxooctadecanoyl-[acyl-carrier protein] + acyl carrier protein + CO2  (cytoplasm)
   Genes: PP_4175
   Evidence: PMID 10464226

20. 3-oxoacyl-[acyl-carrier-protein] reductase (n-C18:0), EC 1.1.1.100
   3-Oxooctadecanoyl-[acyl-carrier protein] + H+ + NADPH <-> (R)-3-Hydroxyoctadecanoyl-[acyl-carrier protein] + NADP+  (cytoplasm)
   Genes: PP_1914
   Evidence: PMID 12480888

21. 3-hydroxyacyl-[acyl-carrier-protein] dehydratase (n-C18:0), EC 4.2.1.61
   (R)-3-Hydroxyoctadecanoyl-[acyl-carrier protein] -> H2O + trans-octadec-2-enoyl-[acyl-carrier protein]  (cytoplasm)
   Genes: (PP_1602) or (PP_4174)
   Evidence: PMID 15371447, 10464226, 12480888

22. enoyl-[acyl-carrier-protein] reductase (NADPH) (n-C18:0), EC 1.3.1.10
   H+ + NADPH + trans-octadec-2-enoyl-[acyl-carrier protein] -> NADP+ + Octadecanoyl-ACP (n-C18:0ACP)  (cytoplasm)
   Evidence: PMID 11007778

23. Acetyl-CoA ACP transacylase, EC 2.3.1.38
   acyl carrier protein + Acetyl-CoA <-> Acetyl-ACP + CoA  (cytoplasm)
   Genes: PP_4175
   Evidence: PMID 10464226

24. beta-ketoacyl-ACP synthase, EC 2.3.1.41
   Acetyl-ACP + H+ + Malonyl-[acyl-carrier protein] -> acyl carrier protein + Acetoacetyl-ACP + CO2  (cytoplasm)
   Genes: PP_4175
   Evidence: PMID 10464226

25. 3-oxoacyl-[acyl-carrier-protein] reductase (n-C4:0), EC 1.1.1.100
   Acetoacetyl-ACP + H+ + NADPH <-> (3R)-3-Hydroxyacyl-[acyl-carrier protein] + NADP+  (cytoplasm)
   Genes: PP_1914
   Evidence: PMID 12480888

26. 3-hydroxyacyl-[acyl-carrier-protein] dehydratase (n-C4:0), EC 4.2.1.58
   (3R)-3-Hydroxyacyl-[acyl-carrier protein] -> But-2-enoyl-[acyl-carrier protein] + H2O  (cytoplasm)
   Genes: (PP_1602) or (PP_4174)
   Evidence: PMID 15371447, 10464226, 12480888

27. enoyl-[acyl-carrier-protein] reductase (NADPH) (n-C4:0), EC 1.3.1.10
   But-2-enoyl-[acyl-carrier protein] + H+ + NADPH -> Butyryl-ACP (n-C4:0ACP) + NADP+  (cytoplasm)

28. 3-oxoacyl-[acyl-carrier-protein] synthase (n-C6:0), EC 2.3.1.41
   Butyryl-ACP (n-C4:0ACP) + H+ + Malonyl-[acyl-carrier protein] -> 3-Oxohexanoyl-[acyl-carrier protein] + acyl carrier protein + CO2  (cytoplasm)
   Genes: (PP_1916) or (PP_4175)
   Evidence: PMID 10464226

29. 3-oxoacyl-[acyl-carrier-protein] reductase (n-C6:0), EC 1.1.1.100
   3-Oxohexanoyl-[acyl-carrier protein] + H+ + NADPH <-> (R)-3-Hydroxyhexanoyl-[acyl-carrier protein] + NADP+  (cytoplasm)
   Genes: PP_1914
   Evidence: PMID 12480888

30. 3-hydroxyacyl-[acyl-carrier-protein] dehydratase (n-C6:0), EC 4.2.1.58
   (R)-3-Hydroxyhexanoyl-[acyl-carrier protein] -> H2O + trans-Hex-2-enoyl-[acyl-carrier protein]  (cytoplasm)
   Genes: (PP_4174) or (PP_1602)
   Evidence: PMID 15371447, 10464226, 12480888

31. enoyl-[acyl-carrier-protein] reductase (NADPH) (n-C6:0), EC 1.3.1.10
   H+ + NADPH + trans-Hex-2-enoyl-[acyl-carrier protein] -> Hexanoyl-ACP (n-C6:0ACP) + NADP+  (cytoplasm)

32. 3-oxoacyl-[acyl-carrier-protein] synthase (n-C8:0), EC 2.3.1.41
   H+ + Hexanoyl-ACP (n-C6:0ACP) + Malonyl-[acyl-carrier protein] -> 3-Oxooctanoyl-[acyl-carrier protein] + acyl carrier protein + CO2  (cytoplasm)
   Genes: (PP_1916) or (PP_4175)
   Evidence: PMID 10464226

33. 3-oxoacyl-[acyl-carrier-protein] reductase (n-C8:0), EC 1.1.1.100
   3-Oxooctanoyl-[acyl-carrier protein] + H+ + NADPH <-> (R)-3-Hydroxyoctanoyl-[acyl-carrier protein] + NADP+  (cytoplasm)
   Genes: PP_1914
   Evidence: PMID 12480888

34. 3-hydroxyacyl-[acyl-carrier-protein] dehydratase (n-C8:0), EC 4.2.1.58
   (R)-3-Hydroxyoctanoyl-[acyl-carrier protein] -> H2O + trans-Oct-2-enoyl-[acyl-carrier protein]  (cytoplasm)
   Genes: (PP_1602) or (PP_4174)
   Evidence: PMID 15371447, 10464226, 12480888

35. enoyl-[acyl-carrier-protein] reductase (NADPH) (n-C8:0), EC 1.3.1.10
   H+ + NADPH + trans-Oct-2-enoyl-[acyl-carrier protein] -> NADP+ + Octanoyl-ACP (n-C8:0ACP)  (cytoplasm)

36. trans-2-decenoyl-ACP isomerase
   trans-Dec-2-enoyl-[acyl-carrier protein] <-> cis-dec-3-enoyl-[acyl-carrier protein] (n-C10:1)  (cytoplasm)
   Genes: PP_4174

37. 3-oxoacyl-[acyl-carrier-protein] synthase (n-C12:1), EC 2.3.1.41
   cis-dec-3-enoyl-[acyl-carrier protein] (n-C10:1) + H+ + Malonyl-[acyl-carrier protein] -> 3-oxo-cis-dodec-5-enoyl-[acyl-carrier protein] + acyl carrier protein + CO2  (cytoplasm)
   Genes: PP_4175
   Evidence: PMID 10464226

38. 3-oxoacyl-[acyl-carrier-protein] reductase (n-C12:1), EC 1.1.1.100
   3-oxo-cis-dodec-5-enoyl-[acyl-carrier protein] + H+ + NADPH -> (R)-3-hydroxy-cis-dodec-5-enoyl-[acyl-carrier protein] + NADP+  (cytoplasm)
   Genes: PP_1914
   Evidence: PMID 12480888

39. 3-hydroxyacyl-[acyl-carrier-protein] dehydratase (n-C12:1), EC 4.2.1.61
   (R)-3-hydroxy-cis-dodec-5-enoyl-[acyl-carrier protein] -> H2O + trans-3-cis-5-dodecenoyl-[acyl-carrier protein]  (cytoplasm)
   Genes: (PP_4174) or (PP_1602)
   Evidence: PMID 15371447, 10464226, 12480888

40. enoyl-[acyl-carrier-protein] reductase (NADPH) (n-C12:1), EC 1.3.1.10
   H+ + NADPH + trans-3-cis-5-dodecenoyl-[acyl-carrier protein] -> cis-dodec-5-enoyl-[acyl-carrier protein] (n-C12:1) + NADP+  (cytoplasm)
   Evidence: PMID 11007778

41. 3-oxoacyl-[acyl-carrier-protein] synthase (n-C14:1), EC 2.3.1.41
   cis-dodec-5-enoyl-[acyl-carrier protein] (n-C12:1) + H+ + Malonyl-[acyl-carrier protein] -> 3-oxo-cis-myristol-7-eoyl-[acyl-carrier protein] + acyl carrier protein + CO2  (cytoplasm)
   Genes: PP_4175
   Evidence: PMID 10464226

42. 3-oxoacyl-[acyl-carrier-protein] reductase (n-C14:1), EC 1.1.1.100
   3-oxo-cis-myristol-7-eoyl-[acyl-carrier protein] + H+ + NADPH -> (R)-3-hydroxy-cis-myristol-7-eoyl-[acyl-carrier protein] + NADP+  (cytoplasm)
   Genes: PP_1914
   Evidence: PMID 12480888

43. 3-hydroxyacyl-[acyl-carrier-protein] dehydratase (n-C14:1), EC 4.2.1.61
   (R)-3-hydroxy-cis-myristol-7-eoyl-[acyl-carrier protein] -> H2O + trans-3-cis-7-myristoleoyl-[acyl-carrier protein]  (cytoplasm)
   Genes: (PP_4174) or (PP_1602)
   Evidence: PMID 15371447, 10464226, 12480888

44. enoyl-[acyl-carrier-protein] reductase (NADPH) (n-C14:1), EC 1.3.1.10
   H+ + NADPH + trans-3-cis-7-myristoleoyl-[acyl-carrier protein] -> NADP+ + cis-tetradec-7-enoyl-[acyl-carrier protein] (n-C14:1)  (cytoplasm)
   Evidence: PMID 11007778

45. 3-oxoacyl-[acyl-carrier-protein] synthase (n-C16:1), EC 2.3.1.41
   H+ + Malonyl-[acyl-carrier protein] + cis-tetradec-7-enoyl-[acyl-carrier protein] (n-C14:1) -> 3-oxo-cis-palm-9-eoyl-[acyl-carrier protein] + acyl carrier protein + CO2  (cytoplasm)
   Genes: PP_4175
   Evidence: PMID 10464226

46. 3-oxoacyl-[acyl-carrier-protein] reductase (n-C16:1), EC 1.1.1.100
   3-oxo-cis-palm-9-eoyl-[acyl-carrier protein] + H+ + NADPH -> (R)-3-hydroxy-cis-palm-9-eoyl-[acyl-carrier protein] + NADP+  (cytoplasm)
   Genes: PP_1914
   Evidence: PMID 12480888

47. 3-hydroxyacyl-[acyl-carrier-protein] dehydratase (n-C16:1), EC 4.2.1.61
   (R)-3-hydroxy-cis-palm-9-eoyl-[acyl-carrier protein] -> H2O + trans-3-cis-9-palmitoleoyl-[acyl-carrier protein]  (cytoplasm)
   Genes: (PP_4174) or (PP_1602)
   Evidence: PMID 15371447, 10464226, 12480888

48. enoyl-[acyl-carrier-protein] reductase (NADPH) (n-C16:1), EC 1.3.1.10
   H+ + NADPH + trans-3-cis-9-palmitoleoyl-[acyl-carrier protein] -> cis-hexadec-9-enoyl-[acyl-carrier protein] (n-C16:1) + NADP+  (cytoplasm)
   Evidence: PMID 11007778

49. 3-oxoacyl-[acyl-carrier-protein] synthase (n-C18:1), EC 2.3.1.41
   H+ + cis-hexadec-9-enoyl-[acyl-carrier protein] (n-C16:1) + Malonyl-[acyl-carrier protein] -> 3-oxo-cis-vacc-11-enoyl-[acyl-carrier protein] + acyl carrier protein + CO2  (cytoplasm)
   Genes: PP_4175
   Evidence: PMID 10464226

50. 3-oxoacyl-[acyl-carrier-protein] reductase (n-C18:1), EC 1.1.1.100
   3-oxo-cis-vacc-11-enoyl-[acyl-carrier protein] + H+ + NADPH -> (R)-3-hydroxy-cis-vacc-11-enoyl-[acyl-carrier protein] + NADP+  (cytoplasm)
   Genes: PP_1914
   Evidence: PMID 12480888

51. 3-hydroxyacyl-[acyl-carrier-protein] dehydratase (n-C18:1), EC 4.2.1.61
   (R)-3-hydroxy-cis-vacc-11-enoyl-[acyl-carrier protein] -> H2O + trans-3-cis-11-vacceoyl-[acyl-carrier protein]  (cytoplasm)
   Genes: (PP_1602) or (PP_4174)
   Evidence: PMID 15371447, 10464226, 12480888

52. enoyl-[acyl-carrier-protein] reductase (NADPH) (n-C18:1), EC 1.3.1.10
   H+ + NADPH + trans-3-cis-11-vacceoyl-[acyl-carrier protein] -> NADP+ + cis-octadec-11-enoyl-[acyl-carrier protein] (n-C18:1)  (cytoplasm)
   Evidence: PMID 11007778

53. beta-ketoacyl-ACP synthase (2), EC 2.3.1.180
   Acetyl-CoA + H+ + Malonyl-[acyl-carrier protein] -> Acetoacetyl-ACP + CO2 + CoA  (cytoplasm)
   Genes: PP_4379
   Evidence: PMID 10464226

54. Malonyl-ACP decarboxylase, EC 2.3.1, 4.1.1.87
   H+ + Malonyl-[acyl-carrier protein] -> Acetyl-ACP + CO2  (cytoplasm)
   Genes: PP_4175
   Evidence: PMID 10464226

55. cyclopropane fatty acid synthase (Phosphatidylethanolamine, n-C16:0), EC 2.1.1.79
   2 S-Adenosyl-L-methionine + phosphatidylethanolamine (dihexadec-9enoyl, n-C16:1) -> 2 S-Adenosyl-L-homocysteine + cyclopropane phosphatidylethanolamine (dihexadec-9,10-cyclo-anoyl, n-C16:0 cyclo) + 2 H+  (cytoplasm)
   Genes: PP_2734

56. cyclopropane fatty acid synthase (Phosphatidylglycerol, n-C16:0), EC 2.1.1.79
   2 S-Adenosyl-L-methionine + Phosphatidylglycerol (dihexadec-9-enoyl, n-C16:1) -> 2 S-Adenosyl-L-homocysteine + cyclopropane phosphatidylglycerol (dihexadec-9,10-cyclo-anoyl, n-C16:0 cyclo) + 2 H+  (cytoplasm)
   Genes: PP_2734

57. cyclopropane fatty acid synthase (Phosphatidylethanolamine, n-C18:0), EC 2.1.1.79
   2 S-Adenosyl-L-methionine + phosphatidylethanolamine (dioctadec-11-enoyl, n-C18:1) -> 2 S-Adenosyl-L-homocysteine + cyclopropane phosphatidylethanolamine (dioctadec-11,12-cyclo-anoyl, n-C18:0 cyclo) + 2 H+  (cytoplasm)
   Genes: PP_2734

58. cyclopropane fatty acid synthase (Phosphatidylglycerol, n-C18:0), EC 2.1.1.79
   2 S-Adenosyl-L-methionine + Phosphatidylglycerol (dioctadec-11-enoyl, n-C18:1) -> 2 S-Adenosyl-L-homocysteine + cyclopropane phosphatidylglycerol (dioctadec-11,12-cyclo-anoyl, n-C18:0 cyclo) + 2 H+  (cytoplasm)
   Genes: PP_2734

Genes: PP_1602, PP_4174, PP_1914, PP_1916, PP_4175, PP_0558, PP_1996, PP_1607, PP_0559, PP_2734, PP_4379, PP_1913